Alternative miRNA biogenesis pathways and the interpretation of core miRNA pathway mutants
Alternative miRNA biogenesis pathways and the interpretation of core miRNA pathway mutants. Shiuan Yang, et al. Mol Cell. ;43(6):892-903. PMC3176435, F3

RNase III enzymes may have regulatory roles that are independent of miRNA production. (A) mRNAs bearing short hairpin structures in untranslated or coding regions can be recognized and cleaved by Drosha/DGCR8, resulting in mRNA destabilization. The best-characterized example of this is cleavage of the dgcr8 mRNA by Drosha. (B) The pol III-transcribed long double-stranded Alu transcripts are toxic to cells unless they are cleaved by Dicer to short, inert fragments. In addition, direct dicing of viral replication intermediates may contribute to antiviral defense in Drosophila.

Text mining of the figure suggests these Homo sapiens genes: DICER1, DROSHA, DGCR8
